ITK (IL2 inducible T cell kinase)
Homo sapiens, Phospho.ELM

Substrates and sites (4):
- SIGLEC10 (sialic acid binding Ig like lectin 10): Y597 RFSRHSTILDYINVVPTAGPL; Y667 ESQESQEELHYATLNFPGVRP; PMID 11733002
- ITK (IL2 inducible T cell kinase): Y180 EPEETVVIALYDYQTNDPQEL; PMID 12573241
- CD28 (CD28 molecule): Y191 SKRSRLLHSDYMNMTPRRPGP; Y209 PGPTRKHYQPYAPPRDFAAYR; Y218 PYAPPRDFAAYRS; PMID 8992971
- TEC (tec protein tyrosine kinase): Y206 HDLRLERGQEYLILEKNDVHW; PMID 12573241
